ABC-type D-galactose transporter
Rhea reaction RHEA:60156

Enzyme classification: EC 7.5.2.11, ABC-type D-galactose transporter
Equation: D-galactose(out) + ATP + H2O = D-galactose(in) + ADP + phosphate + H(+)
Left side:
- D-galactose [D-galactopyranose] (outside): CHEBI:4139; formula C6H12O6, charge 0; SMILES OC[C@H]1OC(O)[C@H](O)[C@@H](O)[C@H]1O
- ATP [ATP(4−)]: CHEBI:30616; formula C10H12N5O13P3, charge -4; SMILES Nc1ncnc2c1ncn2[C@@H]1O[C@H](COP(=O)([O-])OP(=O)([O-])OP(=O)([O-])[O-])[C@@H](O)[C@H]1O
- H2O [water]: CHEBI:15377; formula H2O, charge 0; SMILES O
Right side:
- D-galactose [D-galactopyranose] (inside): CHEBI:4139; formula C6H12O6, charge 0; SMILES OC[C@H]1OC(O)[C@H](O)[C@@H](O)[C@H]1O
- ADP [ADP(3−)]: CHEBI:456216; formula C10H12N5O10P2, charge -3; SMILES Nc1ncnc2c1ncn2[C@@H]1O[C@H](COP(=O)([O-])OP(=O)([O-])[O-])[C@@H](O)[C@H]1O
- phosphate [hydrogenphosphate]: CHEBI:43474; formula HO4P, charge -2; SMILES O=P([O-])([O-])O
- H(+) [hydron]: CHEBI:15378; formula H, charge 1; SMILES [H+]
Reaction SMILES (left to right): OC[C@H]1OC(O)[C@H](O)[C@@H](O)[C@H]1O.NC1=NC=NC2=C1N=CN2[C@@H]1O[C@H](COP(=O)([O-])OP(=O)([O-])OP(=O)([O-])[O-])[C@@H](O)[C@H]1O.[H]O[H]>>OC[C@H]1OC(O)[C@H](O)[C@@H](O)[C@H]1O.NC1=NC=NC2=C1N=CN2[C@@H]1O[C@H](COP(=O)([O-])OP(=O)([O-])[O-])[C@@H](O)[C@H]1O.O=P([O-])([O-])O.[H+]
Status: approved, transport across a membrane, chemically balanced.
Cross-references: EcoCyc ABC-18-RXN; MetaCyc ABC-18-RXN

Enzymes curated in Swiss-Prot (61 proteins, 49 organisms):
- Agrobacterium fabrum (strain C58 / ATCC 33970) (Agrobacterium tumefaciens (strain C58)): Atu3818, Putative ribose/galactose/methyl galactoside import ATP-binding protein 3 (Q8U9B0; by sequence model); Atu3371, Putative ribose/galactose/methyl galactoside import ATP-binding protein 2 (Q8UAK2; by sequence model); Atu2819, Putative ribose/galactose/methyl galactoside import ATP-binding protein 1 (Q8UBN2; by sequence model)
- Albidiferax ferrireducens (strain ATCC BAA-621 / DSM 15236 / T118) (Rhodoferax ferrireducens): Rfer_3129, Putative ribose/galactose/methyl galactoside import ATP-binding protein (Q21TR5; by sequence model)
- Burkholderia ambifaria (strain ATCC BAA-244 / DSM 16087 / CCUG 44356 / LMG 19182 / AMMD) (Burkholderia cepacia (strain AMMD)): Bamb_4447, Putative ribose/galactose/methyl galactoside import ATP-binding protein 3 (Q0B775; by sequence model); Bamb_1305, Putative ribose/galactose/methyl galactoside import ATP-binding protein 2 (Q0BG60; by sequence model); Bamb_1228, Putative ribose/galactose/methyl galactoside import ATP-binding protein 1 (Q0BGD7; by sequence model)
- Burkholderia cenocepacia (strain HI2424): Bcen2424_5039, Putative ribose/galactose/methyl galactoside import ATP-binding protein 2 (A0B297; by sequence model); Bcen2424_1425, Putative ribose/galactose/methyl galactoside import ATP-binding protein 1 (A0K6Q0; by sequence model); Bcen2424_6709, Putative ribose/galactose/methyl galactoside import ATP-binding protein 3 (A0KE25; by sequence model)
- Burkholderia lata (strain ATCC 17760 / DSM 23089 / LMG 22485 / NCIMB 9086 / R18194 / 383): Bcep18194_B0624, Putative ribose/galactose/methyl galactoside import ATP-binding protein 1 (Q399X3; by sequence model); Bcep18194_A4569, Putative ribose/galactose/methyl galactoside import ATP-binding protein 2 (Q39HA1; by sequence model)
- Burkholderia orbicola (strain AU 1054): Bcen_6474, Putative ribose/galactose/methyl galactoside import ATP-binding protein 3 (Q1BGC0; by sequence model); Bcen_3328, Putative ribose/galactose/methyl galactoside import ATP-binding protein 2 (Q1BQ82; by sequence model); Bcen_0943, Putative ribose/galactose/methyl galactoside import ATP-binding protein 1 (Q1BX03; by sequence model)
- Caldanaerobacter subterraneus subsp. tengcongensis (strain DSM 15242 / JCM 11007 / NBRC 100824 / MB4) (Thermoanaerobacter tengcongensis): TTE0763, Putative ribose/galactose/methyl galactoside import ATP-binding protein (Q8RBQ1; by sequence model)
- Clostridium perfringens (strain 13 / Type A): mglA, Galactose/methyl galactoside import ATP-binding protein MglA (Q8XKQ2; physiological direction left-to-right; by sequence model)
- Clostridium perfringens (strain ATCC 13124 / DSM 756 / JCM 1290 / NCIMB 6125 / NCTC 8237 / Type A): mglA, Galactose/methyl galactoside import ATP-binding protein MglA (Q0TQU8; physiological direction left-to-right; by sequence model)
- Clostridium perfringens (strain SM101 / Type A): mglA, Galactose/methyl galactoside import ATP-binding protein MglA (Q0ST95; physiological direction left-to-right; by sequence model)
- Clostridium tetani (strain Massachusetts / E88): mglA, Galactose/methyl galactoside import ATP-binding protein MglA (Q896Y2; physiological direction left-to-right; by sequence model)
- Escherichia coli (strain K12): mglA, Galactose/methyl galactoside import ATP-binding protein MglA (P0AAG8; physiological direction left-to-right; curator inference; PMID:1719366)
- Escherichia coli (strain UTI89 / UPEC): mglA, Galactose/methyl galactoside import ATP-binding protein MglA (Q1R9S4; physiological direction left-to-right; by sequence model)
- Escherichia coli O157:H7: mglA, Galactose/methyl galactoside import ATP-binding protein MglA (Q8X5D9; physiological direction left-to-right; by sequence model)
- Escherichia coli O6:H1 (strain CFT073 / ATCC 700928 / UPEC): mglA, Galactose/methyl galactoside import ATP-binding protein MglA (Q8FFU7; physiological direction left-to-right; by sequence model)
- Escherichia coli O6:K15:H31 (strain 536 / UPEC): mglA, Galactose/methyl galactoside import ATP-binding protein MglA (Q0TFU2; physiological direction left-to-right; by sequence model)
- Fusobacterium nucleatum subsp. nucleatum (strain ATCC 25586 / DSM 15643 / BCRC 10681 / CIP 101130 / JCM 8532 / KCTC 2640 / LMG 13131 / VPI 4355): mglA, Galactose/methyl galactoside import ATP-binding protein MglA (Q8REE1; physiological direction left-to-right; by sequence model)
- Geobacillus kaustophilus (strain HTA426): GK1894, Putative ribose/galactose/methyl galactoside import ATP-binding protein (Q5KYQ7; by sequence model)
- Haemophilus influenzae (strain 86-028NP): mglA, Galactose/methyl galactoside import ATP-binding protein MglA (Q4QM77; physiological direction left-to-right; by sequence model)
- Haemophilus influenzae (strain ATCC 51907 / DSM 11121 / KW20 / Rd): mglA, Galactose/methyl galactoside import ATP-binding protein MglA (P44884; physiological direction left-to-right; by sequence model)
- Hahella chejuensis (strain KCTC 2396): HCH_01167, Putative ribose/galactose/methyl galactoside import ATP-binding protein (Q2SMT0; by sequence model)
- Halalkalibacterium halodurans (strain ATCC BAA-125 / DSM 18197 / FERM 7344 / JCM 9153 / C-125) (Bacillus halodurans): BH2322, Putative ribose/galactose/methyl galactoside import ATP-binding protein (Q9KAG5; by sequence model)
- Mannheimia succiniciproducens (strain KCTC 0769BP / MBEL55E): mglA, Galactose/methyl galactoside import ATP-binding protein MglA (Q65UW1; physiological direction left-to-right; by sequence model)
- Paraburkholderia xenovorans (strain LB400): Bxeno_C1272, Putative ribose/galactose/methyl galactoside import ATP-binding protein (Q13FD9; by sequence model)
- Pasteurella multocida (strain Pm70): mglA, Galactose/methyl galactoside import ATP-binding protein MglA (Q9CM08; physiological direction left-to-right; by sequence model)
- Photobacterium profundum (strain SS9): mglA2, Galactose/methyl galactoside import ATP-binding protein MglA 2 (Q6LG59; physiological direction left-to-right; by sequence model); mglA1, Galactose/methyl galactoside import ATP-binding protein MglA 1 (Q6LK34; physiological direction left-to-right; by sequence model)
- Pseudomonas fluorescens (strain ATCC BAA-477 / NRRL B-23932 / Pf-5): PFL_2594, Putative ribose/galactose/methyl galactoside import ATP-binding protein (Q4KDI2; by sequence model)
- Pseudomonas savastanoi pv. phaseolicola (strain 1448A / Race 6) (Pseudomonas syringae pv. phaseolicola (strain 1448A / Race 6)): PSPPH_3184, Putative ribose/galactose/methyl galactoside import ATP-binding protein (Q48GY7; by sequence model)
- Pseudomonas syringae pv. syringae (strain B728a): Psyr_3264, Putative ribose/galactose/methyl galactoside import ATP-binding protein (Q4ZRC6; by sequence model)
- Pseudomonas syringae pv. tomato (strain ATCC BAA-871 / DC3000): PSPTO_3489, Putative ribose/galactose/methyl galactoside import ATP-binding protein (Q87ZE0; by sequence model)
- Ralstonia nicotianae (strain ATCC BAA-1114 / GMI1000) (Ralstonia solanacearum): RSc1242, Putative ribose/galactose/methyl galactoside import ATP-binding protein (Q8Y003; by sequence model)
- Rhizobium etli (strain ATCC 51251 / DSM 11541 / JCM 21823 / NBRC 15573 / CFN 42): RHE_CH03989, Putative ribose/galactose/methyl galactoside import ATP-binding protein 2 (Q2K353; by sequence model); RHE_CH01212, Putative ribose/galactose/methyl galactoside import ATP-binding protein 1 (Q2KAW9; by sequence model)
- Rhizobium johnstonii (strain DSM 114642 / LMG 32736 / 3841) (Rhizobium leguminosarum bv. viciae): RL4654, Putative ribose/galactose/methyl galactoside import ATP-binding protein (Q1MAA2; by sequence model)
- Rhizobium meliloti (strain 1021) (Ensifer meliloti) (Sinorhizobium meliloti): R02565, Putative ribose/galactose/methyl galactoside import ATP-binding protein 1 (Q92MP8; by sequence model); RB1420, Putative ribose/galactose/methyl galactoside import ATP-binding protein 2 (Q92TS8; by sequence model)
- Salmonella typhimurium (strain LT2 / SGSC1412 / ATCC 700720): mglA, Galactose/methyl galactoside import ATP-binding protein MglA (P23924; physiological direction left-to-right; curator inference; PMID:8387496)
- Shigella boydii serotype 4 (strain Sb227): mglA, Galactose/methyl galactoside import ATP-binding protein MglA (Q31YV7; physiological direction left-to-right; by sequence model)
- Shigella flexneri: mglA, Galactose/methyl galactoside import ATP-binding protein MglA (P0AAG9; physiological direction left-to-right; by sequence model)
- Shigella flexneri serotype 5b (strain 8401): mglA, Galactose/methyl galactoside import ATP-binding protein MglA (Q0T2X5; physiological direction left-to-right; by sequence model)
- Shigella sonnei (strain Ss046): mglA, Galactose/methyl galactoside import ATP-binding protein MglA (Q3Z057; physiological direction left-to-right; by sequence model)
- Sodalis glossinidius (strain morsitans): mglA, Galactose/methyl galactoside import ATP-binding protein MglA (Q2NUD6; physiological direction left-to-right; by sequence model)
- Treponema denticola (strain ATCC 35405 / DSM 14222 / CIP 103919 / JCM 8153 / KCTC 15104): mglA, Galactose/methyl galactoside import ATP-binding protein MglA (Q73KK2; physiological direction left-to-right; by sequence model)
- Treponema pallidum (strain DSM 117211 / Nichols): mglA, Galactose/methyl galactoside import ATP-binding protein MglA (Q56342; physiological direction left-to-right; by sequence model)
- Vibrio cholerae serotype O1 (strain ATCC 39315 / El Tor Inaba N16961): mglA, Galactose/methyl galactoside import ATP-binding protein MglA (Q9KSD1; physiological direction left-to-right; by sequence model)
- Vibrio vulnificus (strain CMCP6): mglA, Galactose/methyl galactoside import ATP-binding protein MglA (Q8D4H4; physiological direction left-to-right; by sequence model)
- Vibrio vulnificus (strain YJ016): mglA, Galactose/methyl galactoside import ATP-binding protein MglA (Q7MG07; physiological direction left-to-right; by sequence model)
- Yersinia pestis: mglA, Galactose/methyl galactoside import ATP-binding protein MglA (Q7CHQ3; physiological direction left-to-right; by sequence model)
- Yersinia pestis bv. Antiqua (strain Antiqua): mglA, Galactose/methyl galactoside import ATP-binding protein MglA (Q1C9V1; physiological direction left-to-right; by sequence model)
- Yersinia pestis bv. Antiqua (strain Nepal516): mglA, Galactose/methyl galactoside import ATP-binding protein MglA (Q1CGT1; physiological direction left-to-right; by sequence model)
- Yersinia pseudotuberculosis serotype I (strain IP32953): mglA, Galactose/methyl galactoside import ATP-binding protein MglA (Q66C83; physiological direction left-to-right; by sequence model)

Literature: PMID:1719366
